Pyrroles
Ovis aries, Comparative Toxicogenomics Database, MeSH D011758

Pyrroles analog affects the folding of protein:
- PTGS1 (PMID 8648609)
